Reactions with no subsystem in Methanosarcina barkeri (part 1 of 3)
Subsystem of Feist2006_methanogenesis_OptiMethanol (BioModels BIOMD0000001098), a genome-scale metabolic model of Methanosarcina barkeri. It holds 602 reactions.

reaction | equation | compartment | EC | gene rule | PMID
alcohol dehydrogenase 2-propanol NADP | 2-Propanol + NADP+ <=> Acetone + H+ + NADPH | cytosol | 1.1.1.80 | - | -
L-Isoleucine exchange | L-Isoleucine => | extracellular | - | - | -
unknown degradation product of cbl1 for adocbl-HBI synthesis exchange | unknown degradation product of cbl1 for adocbl-HBI synthesis => | extracellular | - | - | -
guanine deaminase | Guanine + H+ + H2O => Ammonium + Xanthine | cytosol | 3.5.4.3 | - | -
xanthine phosphoribosyltransferase | 5-Phospho-alpha-D-ribose 1-diphosphate + Xanthine => Diphosphate + Xanthosine 5 -phosphate | cytosol | 2.4.2.22, 2.4.2.8 | - | -
GMP synthase | ATP + Ammonium + Xanthosine 5 -phosphate => AMP + GMP + 2 H+ + Diphosphate | cytosol | 6.3.5.2 | - | -
guanylate kinase GMP:ATP | ATP + GMP <=> ADP + GDP | cytosol | 2.7.4.8 | - | -
GMP synthase | ATP + L-Glutamine + H2O + Xanthosine 5 -phosphate => AMP + L-Glutamate + GMP + 2 H+ + Diphosphate | cytosol | 6.3.5.2 | - | -
Glutamyl-tRNA synthetase | ATP + L-Glutamate + tRNA Glu => AMP + L-Glutamyl-tRNA Glu + Diphosphate | cytosol | 6.1.1, 6.1.1.17, 6.1.1.24 | - | -
glutamyl-tRNA reductase | L-Glutamyl-tRNA Glu + H+ + NADPH => L-Glutamate 1-semialdehyde + NADP+ + tRNA Glu | cytosol | 1.2.1.70 | - | -
glutamate-1-semialdehyde aminotransferase | L-Glutamate 1-semialdehyde => 5-Amino-4-oxopentanoate | cytosol | - | - | -
porphobilinogen synthase | 2 5-Amino-4-oxopentanoate => H+ + 2 H2O + Porphobilinogen | cytosol | 4.2.1.24 | - | -
hydroxymethylbilane synthase | H2O + 4 Porphobilinogen => Hydroxymethylbilane + 4 Ammonium | cytosol | 2.5.1.61, 4.3.1.8 | - | -
uroporphyrinogen-III synthase | Hydroxymethylbilane => H2O + Uroporphyrinogen III | cytosol | 4.2.1.75 | - | -
uroporphyrinogen methyltransferase | 2 S-Adenosyl-L-methionine + Uroporphyrinogen III => 2 S-Adenosyl-L-homocysteine + dihydrosirohydrochlorin + H+ | cytosol | 2.1.1.107 | - | -
_adenosylhomocysteinase | S-Adenosyl-L-homocysteine + H2O <=> Adenosine + L-Homocysteine | cytosol | - | - | -
adenosine kinase | Adenosine + ATP => ADP + AMP + H+ | cytosol | 2.7.1.20, 2.7.1.74 | - | -
methionine synthase | 5-Methyltetrahydrofolate + L-Homocysteine => H+ + L-Methionine + 5 6 7 8-Tetrahydrofolate | cytosol | 2.1.1.13 | - | -
methionine adenosyltransferase | ATP + H2O + L-Methionine => S-Adenosyl-L-methionine + Phosphate + Diphosphate | cytosol | 2.5.1.6 | - | -
adenosylmethionine-8-amino-7-oxononanoate transaminase | 8-Amino-7-oxononanoate + S-Adenosyl-L-methionine <=> S-Adenosyl-4-methylthio-2-oxobutanoate + 7 8-Diaminononanoate | cytosol | 2.6.1.62 | - | -
dethiobiotin synthase | ATP + CO2 + 7 8-Diaminononanoate <=> ADP + Dethiobiotin + 3 H+ + Phosphate | cytosol | - | - | -
biotin synthase | Dethiobiotin + 2 Sulfur <=> Biotin + Hydrogen sulfide | cytosol | 2.8.1.6 | - | -
biotin- acetyl-CoA-carboxylase ligase | ATP + Biotin + H+ => Biotinyl-5 -AMP + Diphosphate | cytosol | 6.2.1.11, 6.3.4.10, 6.3.4.11 | - | -
cysteine synthase reversible | O-Acetyl-L-serine + Hydrogen sulfide <=> Acetate + L-Cysteine + H+ | cytosol | - | - | -
acetate kinase | Acetate + ATP <=> Acetyl phosphate + ADP | cytosol | 2.7.2.1, 2.7.2.15 | - | -
acylphosphatase 2 | Acetyl phosphate + H2O => Acetate + H+ + Phosphate | cytosol | 3.6.1.7 | - | -
_phosphotransacetylase | Acetyl-CoA + Phosphate <=> Acetyl phosphate + CoA | cytosol | 2.3.1.8 | - | -
sulfomethyl thiazolidine synthase | 2-sulfoacetaldehyde + L-Cysteine => 2- sulfomethyl thiazolidine-4-carboxylic acid + H2O | cytosol | - | - | -
sulfoethylcysteine synthase | 2- sulfomethyl thiazolidine-4-carboxylic acid + H+ + NADH => NAD+ + sulfoethylcysteine | cytosol | - | - | -
coenzyme M synthase | H2O + sulfoethylcysteine => coenzyme m + Ammonium + Pyruvate | cytosol | - | - | -
Monomethylamine methyltransferase | coenzyme m + monomethylamine => methylcoenzyme m + Ammonium | cytosol | 2.1.1.247, 2.1.1.248 | - | -
Methyl-coenzyme M reductase | coenzyme b + methylcoenzyme m => methane + heterodisulfide | cytosol | - | - | -
Methylthiol: coenzyme M methyltransferase | coenzyme m + Dimethyl sulfide => Methanethiol + methylcoenzyme m | cytosol | - | - | -
Dimethylamine methyltransferase | coenzyme m + dimethylamine => methylcoenzyme m + monomethylamine | cytosol | 2.1.1.247, 2.1.1.249 | - | -
Trimethylamine methyltransferase | coenzyme m + trimethylamine => dimethylamine + methylcoenzyme m | cytosol | 2.1.1.247, 2.1.1.250 | - | -
Methanol: coenzyme M methyltransferase | coenzyme m + Methanol => H2O + methylcoenzyme m | cytosol | 2.1.1.246, 2.1.1.90 | - | -
Mb Biomass function 70 GAM | 0.002698 2-O- 3 -hydroxy phytanyl-3-O-phytanyl-sn-glycero-l-phosphoethanolamine + 0.01012 2-O- 3 -hydroxy phytanyl-3-O-phytanyl-sn-glycerol-1-phospho-3 -sn-glycerol + 0.01349 2-O- 3 -hydroxyl phytanyl-3-O-phytanyl-sn-glycero-1-phospho-myo-inositol + 0.01147 2-O- 3 -hydroxy phytanyl-3-O-phytanyl-sn-glycero-l-phosphoserine + 5e-05 Acetyl-CoA + 0.00474 Adenosylcobalamin-HBI + 0.5621 L-Alanine + 0.001 AMP + 0.3237 L-Arginine + 0.2638 L-Asparagine + 0.2638 L-Aspartate + 70.1846 ATP + 6e-06 CoA + 0.0005 coenzyme b + 0.02056 coenzyme m + 0.1379 CTP + 0.1002 L-Cysteine + 0.03312 dATP + 0.02153 dCTP + 0.02153 dGTP + 0.000674 2 3-O-phytanyl-sn-glycero-1-phosphoethanolamine + 0.000674 2 3-di-O-phytanyl-sn-glycerol-1-phospho-3 -sn-glycerol + 0.002698 2 3-O-phytanyl-sn-glycero-1-phospho-myo-inositol + 0.001349 2 3-O-phytanyl-sn-glycero-1-phosphoserine + 0.03312 dTTP + 5e-06 coenzyme F390 adenosine + 5e-06 coenzyme F390 guanosine + 4.3e-05 coenzyme ferredoxin 420-2 oxidized + 2.6e-05 coenzyme ferredoxin 420-3 + 0.000374 coenzyme ferredoxin 420-4 + 0.000299 coenzyme ferredoxin 420-5 + 1.1e-05 coenzyme ferredoxin 420-6 + 1e-06 coenzyme ferredoxin 420-7 + 0.002 coenzyme F430 + 0.01619 glucosaminyl archaetidyl-myo-inositol + 0.288 L-Glutamine + 0.288 L-Glutamate + 0.6704 Glycine + 0.01543 glycogen + 0.2222 GTP + 70 H2O + 0.02362 tetrahydrosarcinapterin + 0.1037 L-Histidine + 0.0047 sym-Homospermidine + 0.3179 L-Isoleucine + 0.493 L-Leucine + 0.3755 L-Lysine + 0.1682 L-Methionine + 0.00215 NAD+ + 5e-05 NADH + 0.00013 NADP+ + 0.0004 NADPH + 0.2027 L-Phenylalanine + 0.2419 L-Proline + 0.0262 Putrescine + 0.2361 L-Serine + 3e-06 Succinyl-CoA + 6.1e-05 5 6 7 8-Tetrahydrofolate + 0.2776 L-Threonine + 0.0622 L-Tryptophan + 0.1509 L-Tyrosine + 0.1489 UTP + 0.4631 L-Valine => 69.998 ADP + 69.9976 H+ + 70 Phosphate + 0.799 Diphosphate | cytosol | - | - | -
malic enzyme | L-Malate + NAD+ <=> CO2 + NADH + Pyruvate | cytosol | 1.1.1.38, 1.1.1.39 | - | -
L-lactate dehydrogenase | L-Lactate + NAD+ <=> H+ + NADH + Pyruvate | cytosol | 1.1.1.27 | - | -
Pyruvate phosphate dikinase. | ATP + Phosphate + Pyruvate => AMP + H+ + Phosphoenolpyruvate + Diphosphate | cytosol | 2.7.9.1 | - | -
_enolase | D-Glycerate 2-phosphate <=> H2O + Phosphoenolpyruvate | cytosol | 4.2.1.11 | - | -
3-phosphoshikimate 1-carboxyvinyltransferase | Phosphoenolpyruvate + Shikimate 5-phosphate <=> 5-O- 1-Carboxyvinyl -3-phosphoshikimate + Phosphate | cytosol | 2.5.1.19 | - | -
chorismate synthase | 5-O- 1-Carboxyvinyl -3-phosphoshikimate => chorismate + Phosphate | cytosol | 4.2.3.5 | - | -
chorismate mutase | chorismate => Prephenate | cytosol | 5.4.99.5 | - | -
prephenate dehydratase | H+ + Prephenate => CO2 + H2O + Phenylpyruvate | cytosol | 4.2.1.51, 4.2.1.91 | - | -
phenylalanine transaminase | 2-Oxoglutarate + L-Phenylalanine <=> L-Glutamate + Phenylpyruvate | cytosol | 2.6.1.1, 2.6.1.5, 2.6.1.57 | - | -
5-Oxoproline amidohydrolase ATP-hydrolysing | 5-Oxoproline + ATP + 2 H2O <=> ADP + L-Glutamate + H+ + Phosphate | cytosol | 3.5.2.9 | - | -
aspartate transaminase | 2-Oxoglutarate + L-Aspartate <=> L-Glutamate + Oxaloacetate | cytosol | 2.6.1.1 | - | -
glutamate 5-kinase | ATP + L-Glutamate => ADP + L-Glutamate 5-phosphate | cytosol | 2.7.2.11 | - | -
glutamate-5-semialdehyde dehydrogenase | L-Glutamate 5-phosphate + H+ + NADH => L-Glutamate 5-semialdehyde + NAD+ + Phosphate | cytosol | 1.2.1.41 | - | -
L-glutamate 5-semialdehyde dehydratase reversible | L-Glutamate 5-semialdehyde <=> 1-Pyrroline-5-carboxylate + H+ + H2O | cytosol | - | - | -
pyrroline-5-carboxylate reductase | 1-Pyrroline-5-carboxylate + 2 H+ + NADH => NAD+ + L-Proline | cytosol | 1.5.1.2, 1.5.99.8 | - | -
Prolyl-tRNA synthetase | ATP + L-Proline + tRNA Pro => AMP + Diphosphate + L-Prolyl-tRNA Pro | cytosol | 6.1.1.15 | - | -
Glutamyl-tRNA synthetase Gln | ATP + L-Glutamate + tRNA Gln => AMP + L-Glutamyl-tRNA Gln + Diphosphate | cytosol | - | - | -
glutamyl-tRNA Gln amidotransferase | ATP + L-Glutamine + L-Glutamyl-tRNA Gln + H2O => ADP + L-Glutaminyl-tRNA Gln + L-Glutamate + H+ + Phosphate | cytosol | 6.3.5.7 | - | -
isoleucine transaminase | 2-Oxoglutarate + L-Isoleucine <=> S -3-Methyl-2-oxopentanoate + L-Glutamate | cytosol | 2.6.1.42 | - | -
gamma-F420-0:gamma-L-glutamate ligase | coenzyme ferredoxin 420-0 + L-Glutamate + GTP => coenzyme ferredoxin 420-1 + GDP + H+ + Phosphate | cytosol | 6.3.2.31 | - | -
gamma-F420-1:gamma-L-glutamate ligase | coenzyme ferredoxin 420-1 + L-Glutamate + GTP => coenzyme ferredoxin 420-2 oxidized + GDP + H+ + Phosphate | cytosol | 6.3.2.34 | - | -
glucose 6-phosphate dehydrogenase F420-Dependent | coenzyme ferredoxin 420-2 oxidized + D-Glucose 6-phosphate => 6-phospho-D-glucono-1 5-lactone + coenzyme ferredoxin 420-2 reduced | cytosol | - | - | -
tetrahydromethanopterin synthesis reaction 9 | 7 8-dihydropterin-6-ylmethyl-4- B-D-ribofuranosyl aminobenzene 5 -phosphate + coenzyme ferredoxin 420-2 reduced => 7 8-dihydropterin-6-ylmethyl-1- 4-aminophenyl -1-deoxy-D-ribitol 5 -phosphate + coenzyme ferredoxin 420-2 oxidized | cytosol | - | - | -
tetrahydromethanopterin synthesis reaction 10 | 7 8-dihydropterin-6-ylmethyl-1- 4-aminophenyl -1-deoxy-D-ribitol 5 -phosphate + H2O => 7 8-dihydropterin-6-ylmethyl-1- 4-aminophenyl -1-deoxy-D-ribitol + Phosphate | cytosol | - | - | -
tetrahydromethanopterin synthesis reaction 11 | 7 8-dihydropterin-6-ylmethyl-1- 4-aminophenyl -1-deoxy-D-ribitol + 5-Phospho-alpha-D-ribose 1-diphosphate => 7 8-dihydropterin-6-ylmethyl-1- 4-aminophenyl -1-deoxy-5- 1-A-D-ribofuranosyl 5 -phosphate -D-ribitol + Diphosphate | cytosol | - | - | -
tetrahydromethanopterin synthesis reaction 12 | ATP + 7 8-dihydropterin-6-ylmethyl-1- 4-aminophenyl -1-deoxy-5- 1-A-D-ribofuranosyl 5 -phosphate -D-ribitol => ADP + 7 8-dihydropterin-6-ylmethyl-1- 4-aminophenyl -1-deoxy-5- 1-A-D-ribofuranosyl 5 -diphosphate -D-ribitol | cytosol | - | - | -
tetrahydromethanopterin synthesis reaction 13 | ATP + 7 8-dihydropterin-6-ylmethyl-1- 4-aminophenyl -1-deoxy-5- 1-A-D-ribofuranosyl 5 -diphosphate -D-ribitol => ADP + 7 8-dihydropterin-6-ylmethyl-1- 4-aminophenyl -1-deoxy-5- 1-A-D-ribofuranosyl 5 -triphosphate -D-ribitol | cytosol | - | - | -
tetrahydromethanopterin synthesis reaction 14 | S -2-Hydroxyglutarate + 7 8-dihydropterin-6-ylmethyl-1- 4-aminophenyl -1-deoxy-5- 1-A-D-ribofuranosyl 5 -triphosphate -D-ribitol => didemethylated 7 8-dihydromethanopterin + Diphosphate | cytosol | - | - | -
tetrahydromethanopterin synthesis reaction 15 | S-Adenosyl-L-methionine + didemethylated 7 8-dihydromethanopterin => S-Adenosyl-L-homocysteine + H+ + monomethylated 7 8-dihydromethanoterin | cytosol | - | - | -
tetrahydromethanopterin synthesis reaction 16 | S-Adenosyl-L-methionine + monomethylated 7 8-dihydromethanoterin => S-Adenosyl-L-homocysteine + H+ + 7 8-dihydromethanopterin | cytosol | - | - | -
dihydromethanoterin reductase | coenzyme ferredoxin 420-2 reduced + 7 8-dihydromethanopterin => coenzyme ferredoxin 420-2 oxidized + 5 6 7 8-tetrahydromethanopterin | cytosol | - | - | -
gamma-F420-2:gamma-L-glutamate ligase | coenzyme ferredoxin 420-2 oxidized + L-Glutamate + GTP => coenzyme ferredoxin 420-3 + GDP + H+ + Phosphate | cytosol | - | - | -
gamma-F420-3:gamma-L-glutamate ligase | coenzyme ferredoxin 420-3 + L-Glutamate + GTP => coenzyme ferredoxin 420-4 + GDP + H+ + Phosphate | cytosol | - | - | -
gamma-F420-4:gamma-L-glutamate ligase | coenzyme ferredoxin 420-4 + L-Glutamate + GTP => coenzyme ferredoxin 420-5 + GDP + H+ + Phosphate | cytosol | - | - | -
gamma-F420-5:gamma-L-glutamate ligase | coenzyme ferredoxin 420-5 + L-Glutamate + GTP => coenzyme ferredoxin 420-6 + GDP + H+ + Phosphate | cytosol | - | - | -
gamma-F420-6:gamma-L-glutamate ligase | coenzyme ferredoxin 420-6 + L-Glutamate + GTP => coenzyme ferredoxin 420-7 + GDP + H+ + Phosphate | cytosol | - | - | -
coenzyme F420-dependent N 5 N 10 -methenyltetrahydrosarcinapterin dehydrogenase | coenzyme ferredoxin 420-2 reduced + methenyl-tetrahydrosarcinapterin <=> coenzyme ferredoxin 420-2 oxidized + H+ + N5 N10-methylene-5 6 7 8-tetrahydromethanopterin | cytosol | - | - | -
coenzyme F420-dependent N 5 N 10 -methenyltetrahydrosarcinapterin reductase | coenzyme ferredoxin 420-2 reduced + N5 N10-methylene-5 6 7 8-tetrahydromethanopterin <=> coenzyme ferredoxin 420-2 oxidized + N5-methyl-tetrahydrosarcinapterin | cytosol | - | - | -
coenzyme F390 synthetase ATP | ATP + coenzyme ferredoxin 420-2 oxidized => coenzyme F390 adenosine + Diphosphate | cytosol | 2.7.7. | - | -
coenzyme F390 hydrolase ATP | coenzyme F390 adenosine + H2O => AMP + coenzyme ferredoxin 420-2 oxidized + H+ | cytosol | - | - | -
F420 dependent NADP reductase | coenzyme ferredoxin 420-2 oxidized + H+ + NADPH <=> coenzyme ferredoxin 420-2 reduced + NADP+ | cytosol | - | - | -
glutamate synthase F420 | 2-Oxoglutarate + coenzyme ferredoxin 420-2 reduced + L-Glutamine => coenzyme ferredoxin 420-2 oxidized + 2 L-Glutamate | cytosol | - | - | -
coenzyme F390 synthetase GTP | coenzyme ferredoxin 420-2 oxidized + GTP => coenzyme F390 guanosine + Diphosphate | cytosol | 2.7.7. | - | -
coenzyme F390 hydrolase GTP | coenzyme F390 guanosine + H2O => coenzyme ferredoxin 420-2 oxidized + GMP + H+ | cytosol | - | - | -
dihydroorotic acid dehydrogenase f420 | S -Dihydroorotate + coenzyme ferredoxin 420-2 oxidized <=> coenzyme ferredoxin 420-2 reduced + Orotate | cytosol | - | - | -
F420H2 oxidase | 2 coenzyme ferredoxin 420-2 reduced + O2 <=> 2 coenzyme ferredoxin 420-2 oxidized + 2 H2O | cytosol | - | - | -
F420-Reducing Hydrogenase | coenzyme ferredoxin 420-2 oxidized + H2 => coenzyme ferredoxin 420-2 reduced | cytosol | - | - | -
isopentenyl diphosphate isomerase type3 | coenzyme ferredoxin 420-2 oxidized + H+ + Isopentenyl diphosphate + NADH => Dimethylallyl diphosphate + coenzyme ferredoxin 420-2 reduced + NAD+ | cytosol | - | - | -
_dimethylallyltranstransferase | Dimethylallyl diphosphate + Isopentenyl diphosphate => Geranyl diphosphate + Diphosphate | cytosol | 2.5.1.1 | - | -
_geranyltranstransferase | Geranyl diphosphate + Isopentenyl diphosphate => Farnesyl diphosphate + Diphosphate | cytosol | 2.5.1.10 | - | -
_farnesyltranstransferase | Farnesyl diphosphate + Isopentenyl diphosphate => Geranylgeranyl diphosphate + Diphosphate | cytosol | 2.5.1.29 | - | -
digeranylgeranylglyceryl phosphate synthase | Geranylgeranyl diphosphate + S -3-O-geranylgeranylglyceryl phosphate => digeranylgeranylglyceryl phosphate + Diphosphate | cytosol | - | - | -
CDP-2 3-di-O-geranylgeranyl-sn-glycerol synthase | CTP + digeranylgeranylglyceryl phosphate + H+ => CDP-2 3-digeranylgeranyl-sn-glycerol + Diphosphate | cytosol | - | - | -
CDP-2 3-di-O-geranylgeranyl-sn-glyceroserine O-archaetidyltransferase | CDP-2 3-digeranylgeranyl-sn-glycerol + L-Serine => CMP + 2 3-di-O-geranylgeranyl-sn-glyceroserine + H+ | cytosol | - | - | -
archaetidylserine hydrogenase | 2 3-di-O-geranylgeranyl-sn-glyceroserine + 8 H+ + 8 NADPH => 2 3-O-phytanyl-sn-glycero-1-phosphoserine + 8 NADP+ | cytosol | - | - | -
archaetidylserine decarboxylase | 2 3-O-phytanyl-sn-glycero-1-phosphoserine + H+ => CO2 + 2 3-O-phytanyl-sn-glycero-1-phosphoethanolamine | cytosol | - | - | -
CDP-alcohol phosphatidyltransferase glycerol 1-phosphate | CDP-2 3-digeranylgeranyl-sn-glycerol + Glycerol 1-phosphate => CMP + 2 3-di-O-geranyl-sn-glycerol-1-phospho-3 -sn-glycerol phosphate + H+ | cytosol | - | - | -
digeranyl-sn-glycerol-1-phospho-3 -sn-glycerol phosphatase | 2 3-di-O-geranyl-sn-glycerol-1-phospho-3 -sn-glycerol phosphate + H2O => 2 3-di-O-geranyl-sn-glycerol-1-phospho-3 -sn-glycerol + Phosphate | cytosol | - | - | -
archaetidylglycerol hydrogenase | 2 3-di-O-geranyl-sn-glycerol-1-phospho-3 -sn-glycerol + 8 H+ + 8 NADPH => 2 3-di-O-phytanyl-sn-glycerol-1-phospho-3 -sn-glycerol + 8 NADP+ | cytosol | - | - | -
CDP-digeranyl-sn-glycero-myo-inositol 3-phosphatidyltransferase | CDP-2 3-digeranylgeranyl-sn-glycerol + myo-Inositol => CMP + 2 3-di-O-geranyl-sn-glycero-1-phospho-myo-inositol + H+ | cytosol | - | - | -
archaetidylinositol hydrogenase | 2 3-di-O-geranyl-sn-glycero-1-phospho-myo-inositol + 8 H+ + 8 NADPH => 2 3-O-phytanyl-sn-glycero-1-phospho-myo-inositol + 8 NADP+ | cytosol | - | - | -
archaeatidylinositol N-acetylglucosaminyltransferase | 2 3-O-phytanyl-sn-glycero-1-phospho-myo-inositol + UDP-N-acetyl-D-glucosamine => N-Acetyl-D-glucosaminyl archaetidylinositol + H+ + UDP | cytosol | - | - | -
N-acetylglucosaminylarchaeatidylinositol deacetylase | N-Acetyl-D-glucosaminyl archaetidylinositol + H2O => Acetate + glucosaminyl archaetidyl-myo-inositol | cytosol | - | - | -
geranylgeranylglyceryl phosphate synthase | Geranylgeranyl diphosphate + Glycerol 1-phosphate => S -3-O-geranylgeranylglyceryl phosphate + Diphosphate | cytosol | - | - | -
2-O- 3 -hydroxy geranyl-3-O-geranyl-sn-glycerol synthase | 3-hydroxy-geranylgeranyl diphosphate + S -3-O-geranylgeranylglyceryl phosphate => 2-O- 3 -hydroxy geranyl-3-O-geranyl-sn-glycerol + Diphosphate | cytosol | - | - | -
CDP-2-O- 3 -hydroxy geranyl-3-O-geranyl-sn-glycerol synthase | 2-O- 3 -hydroxy geranyl-3-O-geranyl-sn-glycerol + CTP + H+ => CDP-2-O- 3 -hydroxy geranyl-3-O-geranyl-sn-glycerol + Diphosphate | cytosol | - | - | -
CDP-digeranyl-sn-glycero-myo-inositol 3-phosphatidyltransferase 3 hydroxy | CDP-2-O- 3 -hydroxy geranyl-3-O-geranyl-sn-glycerol + myo-Inositol => 2-O- 3 hydroxy geranyl-3-O-geranyl-sn-glycero-1-phospho-myo-inositol + CMP + H+ | cytosol | - | - | -
hydroxyarchaetidylinositol hydrogenase | 2-O- 3 hydroxy geranyl-3-O-geranyl-sn-glycero-1-phospho-myo-inositol + 7 H+ + 7 NADPH => 2-O- 3 -hydroxyl phytanyl-3-O-phytanyl-sn-glycero-1-phospho-myo-inositol + 7 NADP+ | cytosol | - | - | -
CDP-2-O- 3 -hydroxy geranyl-3-O-geranyl-sn-glyceroserine O-archaetidyltransferase | CDP-2-O- 3 -hydroxy geranyl-3-O-geranyl-sn-glycerol + L-Serine => 2-O- 3 -hydroxy geranyl-3-O-geranyl-sn-glyceroserine + CMP + H+ | cytosol | - | - | -
hydroxyarchaetidylserine hydrogenase | 2-O- 3 -hydroxy geranyl-3-O-geranyl-sn-glyceroserine + 7 H+ + 7 NADPH => 2-O- 3 -hydroxy phytanyl-3-O-phytanyl-sn-glycero-l-phosphoserine + 7 NADP+ | cytosol | - | - | -
hydroxyarchaetidylserine decarboxylase | 2-O- 3 -hydroxy phytanyl-3-O-phytanyl-sn-glycero-l-phosphoserine + H+ => 2-O- 3 -hydroxy phytanyl-3-O-phytanyl-sn-glycero-l-phosphoethanolamine + CO2 | cytosol | - | - | -
CDP-alcohol phosphatidyltransferase glycerol 1-phosphate hydroxy | CDP-2-O- 3 -hydroxy geranyl-3-O-geranyl-sn-glycerol + Glycerol 1-phosphate => 2-O- 3 -hydroxy geranyl-3-O-geranyl-sn-glycerol-1-phospho-3 -sn-glycerol phosphate + CMP + H+ | cytosol | - | - | -
digeranyl-sn-glycerol-1-phospho-3 -sn-glycerol phosphatase hydroxy | 2-O- 3 -hydroxy geranyl-3-O-geranyl-sn-glycerol-1-phospho-3 -sn-glycerol phosphate + H2O => 2-O- 3 -hydroxy geranyl-3-O-geranyl-sn-glycerol-1-phospho-3 -sn-glycerol + Phosphate | cytosol | - | - | -
hydroxyarchaetidylglycerol hydrogenase | 2-O- 3 -hydroxy geranyl-3-O-geranyl-sn-glycerol-1-phospho-3 -sn-glycerol + 7 H+ + 7 NADPH => 2-O- 3 -hydroxy phytanyl-3-O-phytanyl-sn-glycerol-1-phospho-3 -sn-glycerol + 7 NADP+ | cytosol | - | - | -
isopentenyl diphosphate isomerase type3 | coenzyme ferredoxin 420-2 oxidized + H+ + Isopentenyl diphosphate + NADPH => Dimethylallyl diphosphate + coenzyme ferredoxin 420-2 reduced + NADP+ | cytosol | - | - | -
orotate phosphoribosyltransferase | Orotidine 5 -phosphate + Diphosphate <=> Orotate + 5-Phospho-alpha-D-ribose 1-diphosphate | cytosol | 2.4.2.10 | - | -
nicotinate-nucleotide diphosphorylase carboxylating | 2 H+ + 5-Phospho-alpha-D-ribose 1-diphosphate + Quinolinate => CO2 + Nicotinate D-ribonucleotide + Diphosphate | cytosol | 2.4.2.19 | - | -
nicotinate-nucleotide adenylyltransferase | ATP + H+ + Nicotinate D-ribonucleotide => Deamino-NAD+ + Diphosphate | cytosol | - | - | -
NAD synthase nh3 | ATP + Deamino-NAD+ + Ammonium => AMP + H+ + NAD+ + Diphosphate | cytosol | 6.3.1.5, 6.3.5.1 | - | -
NAD synthase glutamine-hydrolysing | ATP + Deamino-NAD+ + L-Glutamine + H2O => AMP + L-Glutamate + H+ + NAD+ + Diphosphate | cytosol | 6.3.5.1 | - | -
N-acetylglutamate synthase | Acetyl-CoA + L-Glutamate => N-Acetyl-L-glutamate + CoA + H+ | cytosol | 2.3.1.1 | - | -
acetylglutamate kinase | N-Acetyl-L-glutamate + ATP => N-Acetyl-L-glutamyl 5-phosphate + ADP | cytosol | 2.7.2.8 | - | -
N-acetyl-g-glutamyl-phosphate reductase | N-Acetyl-L-glutamate 5-semialdehyde + NADP+ + Phosphate <=> N-Acetyl-L-glutamyl 5-phosphate + H+ + NADPH | cytosol | 1.2.1.38 | - | -
ornithine transacetylase | N2-Acetyl-L-ornithine + L-Glutamate <=> N-Acetyl-L-glutamate + Ornithine | cytosol | 2.3.1.35 | - | -
ornithine cyclodeaminase | Ornithine => Ammonium + L-Proline | cytosol | 4.3.1.12 | - | -
Ornithine Decarboxylase | H+ + Ornithine => CO2 + Putrescine | cytosol | 4.1.1.17 | - | -
homospermidine synthase | 2 Putrescine => sym-Homospermidine + Ammonium | cytosol | 2.5.1.44 | - | -
ornithine carbamoyltransferase | Carbamoyl phosphate + Ornithine <=> L-Citrulline + H+ + Phosphate | cytosol | 2.1.3.3 | - | -
argininosuccinate synthase | L-Aspartate + ATP + L-Citrulline => AMP + N omega - L-Arginino succinate + H+ + Diphosphate | cytosol | 6.3.4.5 | - | -
argininosuccinate lyase | N omega - L-Arginino succinate <=> L-Arginine + Fumarate | cytosol | 4.3.2.1 | - | -
Arginyl-tRNA synthetase | L-Arginine + ATP + tRNA Arg => AMP + L-Arginyl-tRNA Arg + Diphosphate | cytosol | 6.1.1.19 | - | -
arginine decarboxylase | L-Arginine + H+ => Agmatine + CO2 | cytosol | 4.1.1.19 | - | -
_agmatinase | Agmatine + H2O => Putrescine + Urea | cytosol | 3.5.3.11 | - | -
arginine deiminase | L-Arginine + H2O <=> L-Citrulline + Ammonium | cytosol | 3.5.3.6 | - | -
_fumarase | Fumarate + H2O <=> L-Malate | cytosol | 4.2.1.2 | - | -
malate dehydrogenase | L-Malate + NAD+ => H+ + NADH + Oxaloacetate | cytosol | 1.1.1.299, 1.1.1.37 | - | -
citrate synthase | Acetyl-CoA + H2O + Oxaloacetate => Citrate + CoA + H+ | cytosol | 2.3.3.1, 2.3.3.16, 2.3.3.3 | - | -
_aconitase | Citrate <=> Isocitrate | cytosol | 4.2.1.3 | - | -
isocitrate dehydrogenase NADP | Isocitrate + NADP+ <=> 2-Oxoglutarate + CO2 + NADPH | cytosol | 1.1.1.42 | - | -
L-alanine transaminase | 2-Oxoglutarate + L-Alanine <=> L-Glutamate + Pyruvate | cytosol | 2.6.1.2 | - | -
dihydrofolate synthase | ATP + Dihydropteroate + L-Glutamate => ADP + 7 8-Dihydrofolate + H+ + Phosphate | cytosol | 6.3.2.12, 6.3.2.17 | - | -
dihydrofolate reductase | 7 8-Dihydrofolate + H+ + NADPH <=> NADP+ + 5 6 7 8-Tetrahydrofolate | cytosol | 1.5.1.3 | - | -
phosphoribosylglycinamide formyltransferase | 10-Formyltetrahydrofolate + N1- 5-Phospho-D-ribosyl glycinamide <=> N2-Formyl-N1- 5-phospho-D-ribosyl glycinamide + H+ + 5 6 7 8-Tetrahydrofolate | cytosol | 2.1.2.2 | - | -
phosphoribosylformylglycinamidine synthase | ATP + N2-Formyl-N1- 5-phospho-D-ribosyl glycinamide + L-Glutamine + H2O => ADP + 2- Formamido -N1- 5-phospho-D-ribosyl acetamidine + L-Glutamate + H+ + Phosphate | cytosol | 6.3.5.3 | - | -
phosphoribosylaminoimidazole synthase | ATP + 2- Formamido -N1- 5-phospho-D-ribosyl acetamidine => ADP + 5-amino-1- 5-phospho-D-ribosyl imidazole + 2 H+ + Phosphate | cytosol | 6.3.3.1 | - | -
4-amino-5-hydroxymethyl-2-methylpyrimidine synthetase | 5-amino-1- 5-phospho-D-ribosyl imidazole + 2 H+ => 4-Amino-5-hydroxymethyl-2-methylpyrimidine + Glycolaldehyde + Phosphate | cytosol | - | - | -
hydroxymethylpyrimidine kinase ATP | 4-Amino-5-hydroxymethyl-2-methylpyrimidine + ATP => 4-Amino-2-methyl-5-phosphomethylpyrimidine + ADP + H+ | cytosol | 2.7.1.49 | - | -
phosphomethylpyrimidine kinase | 4-Amino-2-methyl-5-phosphomethylpyrimidine + ATP => 2-Methyl-4-amino-5-hydroxymethylpyrimidine diphosphate + ADP | cytosol | 2.7.4.7 | - | -
thiamine-phosphate diphosphorylase | 2-Methyl-4-amino-5-hydroxymethylpyrimidine diphosphate + 4-Methyl-5- 2-phosphoethyl -thiazole + H+ => Diphosphate + Thiamin monophosphate | cytosol | 2.5.1.3 | - | -
thiamine kinase | ATP + Thiamin <=> ADP + H+ + Thiamin monophosphate | cytosol | - | - | -
thiamine-phosphate kinase | ATP + Thiamin monophosphate <=> ADP + Thiamine diphosphate | cytosol | - | - | -
phosphoribosylaminoimidazole carboxylase | 5-amino-1- 5-phospho-D-ribosyl imidazole + ATP + Bicarbonate => 5-phosphoribosyl-5-carboxyaminoimidazole + ADP + H+ + Phosphate | cytosol | 6.3.4.18 | - | -
phosphoribosylaminoimidazole carboxylase mutase rxn | 5-amino-1- 5-phospho-D-ribosyl imidazole-4-carboxylate <=> 5-phosphoribosyl-5-carboxyaminoimidazole | cytosol | 5.4.99.18 | - | -
leucine transaminase | 2-Oxoglutarate + L-Leucine <=> 4-Methyl-2-oxopentanoate + L-Glutamate | cytosol | 2.6.1.42, 2.6.1.6, 2.6.1.67 | - | -
tyrosine transaminase | 2-Oxoglutarate + L-Tyrosine <=> 3- 4-Hydroxyphenyl pyruvate + L-Glutamate | cytosol | 2.6.1.1, 2.6.1.5, 2.6.1.57 | - | -
indolepyruvate ferredoxin oxidoreductase hydroxyphenylpyvurate | 3- 4-Hydroxyphenyl pyruvate + CoA + 2 ferredoxin oxidized 2 4Fe-4S <=> CO2 + 2 ferredoxin reduced 2 4Fe-4S + H+ + 4-Hydroxyphenylacetyl-CoA | cytosol | - | - | -
2-oxoisovalerate ferredoxin reductase | 3-Methyl-2-oxobutanoate + CoA + 2 ferredoxin oxidized 2 4Fe-4S <=> CO2 + 2 ferredoxin reduced 2 4Fe-4S + H+ + Isobutyryl-CoA | cytosol | - | - | -
formylmethanofuran dehydrogenase b | CO2 + 2 ferredoxin reduced 2 4Fe-4S + H+ + methanofuran b <=> 2 ferredoxin oxidized 2 4Fe-4S + formylmethanofuran b + H2O | cytosol | - | - | -
indolepyruvate ferredoxin oxidoreductase phenylpyvurate | CoA + 2 ferredoxin oxidized 2 4Fe-4S + Phenylpyruvate <=> CO2 + 2 ferredoxin reduced 2 4Fe-4S + H+ + Phenylacetyl-CoA | cytosol | - | - | -
carbon monoxide dehydrogenase / acetyl-CoA synthase | Acetyl-CoA + 2 ferredoxin oxidized 2 4Fe-4S + H2O + tetrahydrosarcinapterin <=> CO2 + CoA + 2 ferredoxin reduced 2 4Fe-4S + 2 H+ + N5-methyl-tetrahydrosarcinapterin | cytosol | - | - | -
2-oxoglutarate synthase reversible | 2-Oxoglutarate + CoA + 2 ferredoxin oxidized 2 4Fe-4S <=> CO2 + 2 ferredoxin reduced 2 4Fe-4S + H+ + Succinyl-CoA | cytosol | - | - | -
pyruvate synthase | CoA + 2 ferredoxin oxidized 2 4Fe-4S + Pyruvate <=> Acetyl-CoA + CO2 + 2 ferredoxin reduced 2 4Fe-4S + H+ | cytosol | - | - | -
glucosamine-1-phosphate N-acetyltransferase | Acetyl-CoA + D-Glucosamine 1-phosphate => N-Acetyl-D-glucosamine 1-phosphate + CoA + H+ | cytosol | 2.3.1.157, 2.3.1.4 | - | -
UDP-N-acetylglucosamine diphosphorylase | N-Acetyl-D-glucosamine 1-phosphate + H+ + UTP => Diphosphate + UDP-N-acetyl-D-glucosamine | cytosol | 2.7.7.23 | - | -
UDP-N-acetylglucosamine 2-epimerase | UDP-N-acetyl-D-glucosamine <=> UDP-N-acetyl-D-mannosamine | cytosol | 5.1.3.14 | - | -
UDP-N-acetyl-D-glucosamine 2-epimerase Hydrolysis | H2O + UDP-N-acetyl-D-glucosamine <=> N-Acetyl-D-mannosamine + H+ + UDP | cytosol | 3.2.1.183, 5.1.3.14, 5.1.3.7 | - | -